quercetin 3-O-(6"-O-feruloyl)-glucoside (cpd34108) in ModelSEED biochemistry

formula C31H27O15, charge -1, mass 640.553; SMILES COc1cc(/C=C/C(=O)OC[C@H]2O[C@@H](Oc3c(-c4ccc(O)c(O)c4)oc4cc([O-])cc(O)c4c3=O)[C@H](O)[C@@H](O)[C@@H]2O)ccc1O; InChIKey PSBFVXDMNYDZMV-SMTCTBLTSA-M

MetaCyc CPD-14979

Formed in:
- Feruloyl-CoA + glucosyl 3-quercetin => CoA + quercetin 3-O-(6"-O-feruloyl)-glucoside (rxn44051)
Consumed in:
- 4-Coumaroyl-CoA + quercetin 3-O-(6"-O-feruloyl)-glucoside <=> CoA + quercetin 3-O-(3"-O-p-coumaroyl, 6"-O-feruloyl)-glucoside (rxn45392)